POU2AF1 (POU class 2 associating factor 1)
Signalling relations curated in SPIKE. Organism: Homo sapiens.

Interacts with: SIAH1 (IP) [PMID 16713569]; SIAH2 (IP) [PMID 16713569]; SYK (Y2H) [PMID 17145710]